Organism: Arabidopsis thaliana
Source: PlantGSEA

Genes (12):
AT1G49960, AT1G65550, AT2G05760, AT2G34190, AT4G38050, AT5G25420, AT5G49990, AT5G62890, NAT12, NAT7, NAT8, PDE135

Gene list: ORGANIC_SOLUTE_COTRANSPORTERS_PERMEASE_1-LIKE_FAMILY
Organic Solute Cotransporters ,Permease 1-like family
Collection: other
